Cdc7 phosphorylates and maintains Cse4p at kinetochores
GO-CAM causal activity model. Organism: Saccharomyces cerevisiae S288C.
Gene products: CDC7, CSE4

Activities:
1. protein serine/threonine kinase activity, enabled by CDC7 [direct assay: PMID 34432494]
   input: CSE4 [PMID 34432494]
   part of: positive regulation of protein localization to kinetochore (input CSE4) [PMID 34432494]